bisphenol F (part 11 of 14)
Homo sapiens, Comparative Toxicogenomics Database, MeSH C000611646

- [INS protein co-treated with Dexamethasone co-treated with 1-Methyl-3-isobutylxanthine co-treated with Indomethacin co-treated with bisphenol F] results in increased expression of RIOX1 mRNA (PMID 28628672)
- [INS protein co-treated with Dexamethasone co-treated with 1-Methyl-3-isobutylxanthine co-treated with Indomethacin co-treated with bisphenol F] results in increased expression of RMDN1 mRNA (PMID 28628672)
- [INS protein co-treated with Dexamethasone co-treated with 1-Methyl-3-isobutylxanthine co-treated with Indomethacin co-treated with bisphenol F] results in increased expression of RMI1 mRNA (PMID 28628672)
- [INS protein co-treated with Dexamethasone co-treated with 1-Methyl-3-isobutylxanthine co-treated with Indomethacin co-treated with bisphenol F] results in increased expression of RNF130 mRNA (PMID 28628672)
- [INS protein co-treated with Dexamethasone co-treated with 1-Methyl-3-isobutylxanthine co-treated with Indomethacin co-treated with bisphenol F] results in increased expression of RNF145 mRNA (PMID 28628672)
- [INS protein co-treated with Dexamethasone co-treated with 1-Methyl-3-isobutylxanthine co-treated with Indomethacin co-treated with bisphenol F] results in increased expression of RNF167 mRNA (PMID 28628672)
- [INS protein co-treated with Dexamethasone co-treated with 1-Methyl-3-isobutylxanthine co-treated with Indomethacin co-treated with bisphenol F] results in increased expression of RNF215 mRNA (PMID 28628672)
- [INS protein co-treated with Dexamethasone co-treated with 1-Methyl-3-isobutylxanthine co-treated with Indomethacin co-treated with bisphenol F] results in increased expression of RNF26 mRNA (PMID 28628672)
- [INS protein co-treated with Dexamethasone co-treated with 1-Methyl-3-isobutylxanthine co-treated with Indomethacin co-treated with bisphenol F] results in increased expression of ROCK2 mRNA (PMID 28628672)
- [INS protein co-treated with Dexamethasone co-treated with 1-Methyl-3-isobutylxanthine co-treated with Indomethacin co-treated with bisphenol F] results in increased expression of ROM1 mRNA (PMID 28628672)
- [INS protein co-treated with Dexamethasone co-treated with 1-Methyl-3-isobutylxanthine co-treated with Indomethacin co-treated with bisphenol F] results in increased expression of ROMO1 mRNA (PMID 28628672)
- [INS protein co-treated with Dexamethasone co-treated with 1-Methyl-3-isobutylxanthine co-treated with Indomethacin co-treated with bisphenol F] results in increased expression of ROR1 mRNA (PMID 28628672)
- [INS protein co-treated with Dexamethasone co-treated with 1-Methyl-3-isobutylxanthine co-treated with Indomethacin co-treated with bisphenol F] results in increased expression of RPA2 mRNA (PMID 28628672)
- [INS protein co-treated with Dexamethasone co-treated with 1-Methyl-3-isobutylxanthine co-treated with Indomethacin co-treated with bisphenol F] results in increased expression of RPH3AL mRNA (PMID 28628672)
- [INS protein co-treated with Dexamethasone co-treated with 1-Methyl-3-isobutylxanthine co-treated with Indomethacin co-treated with bisphenol F] results in increased expression of RPIA mRNA (PMID 28628672)
- [INS protein co-treated with Dexamethasone co-treated with 1-Methyl-3-isobutylxanthine co-treated with Indomethacin co-treated with bisphenol F] results in increased expression of RPL26L1 mRNA (PMID 28628672)
- [INS protein co-treated with Dexamethasone co-treated with 1-Methyl-3-isobutylxanthine co-treated with Indomethacin co-treated with bisphenol F] results in increased expression of RPL36A mRNA (PMID 28628672)
- [INS protein co-treated with Dexamethasone co-treated with 1-Methyl-3-isobutylxanthine co-treated with Indomethacin co-treated with bisphenol F] results in increased expression of RPN1 mRNA (PMID 28628672)
- [INS protein co-treated with Dexamethasone co-treated with 1-Methyl-3-isobutylxanthine co-treated with Indomethacin co-treated with bisphenol F] results in increased expression of RPP25L mRNA (PMID 28628672)
- [INS protein co-treated with Dexamethasone co-treated with 1-Methyl-3-isobutylxanthine co-treated with Indomethacin co-treated with bisphenol F] results in increased expression of RPRD1B mRNA (PMID 28628672)
- [INS protein co-treated with Dexamethasone co-treated with 1-Methyl-3-isobutylxanthine co-treated with Indomethacin co-treated with bisphenol F] results in increased expression of RPS14 mRNA (PMID 28628672)
- [INS protein co-treated with Dexamethasone co-treated with 1-Methyl-3-isobutylxanthine co-treated with Indomethacin co-treated with bisphenol F] results in increased expression of RPS17 mRNA (PMID 28628672)
- [INS protein co-treated with Dexamethasone co-treated with 1-Methyl-3-isobutylxanthine co-treated with Indomethacin co-treated with bisphenol F] results in increased expression of RRAS mRNA (PMID 28628672)
- [INS protein co-treated with Dexamethasone co-treated with 1-Methyl-3-isobutylxanthine co-treated with Indomethacin co-treated with bisphenol F] results in increased expression of RRS1 mRNA (PMID 28628672)
- [INS protein co-treated with Dexamethasone co-treated with 1-Methyl-3-isobutylxanthine co-treated with Indomethacin co-treated with bisphenol F] results in increased expression of RSPH1 mRNA (PMID 28628672)
- [INS protein co-treated with Dexamethasone co-treated with 1-Methyl-3-isobutylxanthine co-treated with Indomethacin co-treated with bisphenol F] results in increased expression of RSRC2 mRNA (PMID 28628672)
- [INS protein co-treated with Dexamethasone co-treated with 1-Methyl-3-isobutylxanthine co-treated with Indomethacin co-treated with bisphenol F] results in increased expression of RTL8A mRNA (PMID 28628672)
- [INS protein co-treated with Dexamethasone co-treated with 1-Methyl-3-isobutylxanthine co-treated with Indomethacin co-treated with bisphenol F] results in increased expression of RTN2 mRNA (PMID 28628672)
- [INS protein co-treated with Dexamethasone co-treated with 1-Methyl-3-isobutylxanthine co-treated with Indomethacin co-treated with bisphenol F] results in increased expression of RUNDC3A mRNA (PMID 28628672)
- [INS protein co-treated with Dexamethasone co-treated with 1-Methyl-3-isobutylxanthine co-treated with Indomethacin co-treated with bisphenol F] results in increased expression of RWDD4 mRNA (PMID 28628672)
- [INS protein co-treated with Dexamethasone co-treated with 1-Methyl-3-isobutylxanthine co-treated with Indomethacin co-treated with bisphenol F] results in increased expression of RXYLT1 mRNA (PMID 28628672)
- [INS protein co-treated with Dexamethasone co-treated with 1-Methyl-3-isobutylxanthine co-treated with Indomethacin co-treated with bisphenol F] results in increased expression of SAC3D1 mRNA (PMID 28628672)
- [INS protein co-treated with Dexamethasone co-treated with 1-Methyl-3-isobutylxanthine co-treated with Indomethacin co-treated with bisphenol F] results in increased expression of SAMD14 mRNA (PMID 28628672)
- [INS protein co-treated with Dexamethasone co-treated with 1-Methyl-3-isobutylxanthine co-treated with Indomethacin co-treated with bisphenol F] results in increased expression of SAMHD1 mRNA (PMID 28628672)
- [INS protein co-treated with Dexamethasone co-treated with 1-Methyl-3-isobutylxanthine co-treated with Indomethacin co-treated with bisphenol F] results in increased expression of SAP30L mRNA (PMID 28628672)
- [INS protein co-treated with Dexamethasone co-treated with 1-Methyl-3-isobutylxanthine co-treated with Indomethacin co-treated with bisphenol F] results in increased expression of SAR1B mRNA (PMID 28628672)
- [INS protein co-treated with Dexamethasone co-treated with 1-Methyl-3-isobutylxanthine co-treated with Indomethacin co-treated with bisphenol F] results in increased expression of SCAF1 mRNA (PMID 28628672)
- [INS protein co-treated with Dexamethasone co-treated with 1-Methyl-3-isobutylxanthine co-treated with Indomethacin co-treated with bisphenol F] results in increased expression of SCAMP4 mRNA (PMID 28628672)
- [INS protein co-treated with Dexamethasone co-treated with 1-Methyl-3-isobutylxanthine co-treated with Indomethacin co-treated with bisphenol F] results in increased expression of SCARNA17 mRNA (PMID 28628672)
- [INS protein co-treated with Dexamethasone co-treated with 1-Methyl-3-isobutylxanthine co-treated with Indomethacin co-treated with bisphenol F] results in increased expression of SDAD1 mRNA (PMID 28628672)
- [INS protein co-treated with Dexamethasone co-treated with 1-Methyl-3-isobutylxanthine co-treated with Indomethacin co-treated with bisphenol F] results in increased expression of SDHAF1 mRNA (PMID 28628672)
- [INS protein co-treated with Dexamethasone co-treated with 1-Methyl-3-isobutylxanthine co-treated with Indomethacin co-treated with bisphenol F] results in increased expression of SDHAF3 mRNA (PMID 28628672)
- [INS protein co-treated with Dexamethasone co-treated with 1-Methyl-3-isobutylxanthine co-treated with Indomethacin co-treated with bisphenol F] results in increased expression of SEC11C mRNA (PMID 28628672)
- [INS protein co-treated with Dexamethasone co-treated with 1-Methyl-3-isobutylxanthine co-treated with Indomethacin co-treated with bisphenol F] results in increased expression of SEC22B mRNA (PMID 28628672)
- [INS protein co-treated with Dexamethasone co-treated with 1-Methyl-3-isobutylxanthine co-treated with Indomethacin co-treated with bisphenol F] results in increased expression of SECISBP2L mRNA (PMID 28628672)
- [INS protein co-treated with Dexamethasone co-treated with 1-Methyl-3-isobutylxanthine co-treated with Indomethacin co-treated with bisphenol F] results in increased expression of SELENOP mRNA (PMID 28628672)
- [INS protein co-treated with Dexamethasone co-treated with 1-Methyl-3-isobutylxanthine co-treated with Indomethacin co-treated with bisphenol F] results in increased expression of SERINC1 mRNA (PMID 28628672)
- [INS protein co-treated with Dexamethasone co-treated with 1-Methyl-3-isobutylxanthine co-treated with Indomethacin co-treated with bisphenol F] results in increased expression of SERINC3 mRNA (PMID 28628672)
- [INS protein co-treated with Dexamethasone co-treated with 1-Methyl-3-isobutylxanthine co-treated with Indomethacin co-treated with bisphenol F] results in increased expression of SERPINA6 mRNA (PMID 28628672)
- [INS protein co-treated with Dexamethasone co-treated with 1-Methyl-3-isobutylxanthine co-treated with Indomethacin co-treated with bisphenol F] results in increased expression of SERPING1 mRNA (PMID 28628672)
- [INS protein co-treated with Dexamethasone co-treated with 1-Methyl-3-isobutylxanthine co-treated with Indomethacin co-treated with bisphenol F] results in increased expression of SERTAD3 mRNA (PMID 28628672)
- [INS protein co-treated with Dexamethasone co-treated with 1-Methyl-3-isobutylxanthine co-treated with Indomethacin co-treated with bisphenol F] results in increased expression of SFRP2 mRNA (PMID 28628672)
- [INS protein co-treated with Dexamethasone co-treated with 1-Methyl-3-isobutylxanthine co-treated with Indomethacin co-treated with bisphenol F] results in increased expression of SH3BGRL mRNA (PMID 28628672)
- [INS protein co-treated with Dexamethasone co-treated with 1-Methyl-3-isobutylxanthine co-treated with Indomethacin co-treated with bisphenol F] results in increased expression of SHC3 mRNA (PMID 28628672)
- [INS protein co-treated with Dexamethasone co-treated with 1-Methyl-3-isobutylxanthine co-treated with Indomethacin co-treated with bisphenol F] results in increased expression of SHLD2 mRNA (PMID 28628672)
- [INS protein co-treated with Dexamethasone co-treated with 1-Methyl-3-isobutylxanthine co-treated with Indomethacin co-treated with bisphenol F] results in increased expression of SIDT2 mRNA (PMID 28628672)
- [INS protein co-treated with Dexamethasone co-treated with 1-Methyl-3-isobutylxanthine co-treated with Indomethacin co-treated with bisphenol F] results in increased expression of SIN3A mRNA (PMID 28628672)
- [INS protein co-treated with Dexamethasone co-treated with 1-Methyl-3-isobutylxanthine co-treated with Indomethacin co-treated with bisphenol F] results in increased expression of SIX1 mRNA (PMID 28628672)
- [INS protein co-treated with Dexamethasone co-treated with 1-Methyl-3-isobutylxanthine co-treated with Indomethacin co-treated with bisphenol F] results in increased expression of SKA2 mRNA (PMID 28628672)
- [INS protein co-treated with Dexamethasone co-treated with 1-Methyl-3-isobutylxanthine co-treated with Indomethacin co-treated with bisphenol F] results in increased expression of SKI mRNA (PMID 28628672)
- [INS protein co-treated with Dexamethasone co-treated with 1-Methyl-3-isobutylxanthine co-treated with Indomethacin co-treated with bisphenol F] results in increased expression of SKP1 mRNA (PMID 28628672)
- [INS protein co-treated with Dexamethasone co-treated with 1-Methyl-3-isobutylxanthine co-treated with Indomethacin co-treated with bisphenol F] results in increased expression of SLC16A13 mRNA (PMID 28628672)
- [INS protein co-treated with Dexamethasone co-treated with 1-Methyl-3-isobutylxanthine co-treated with Indomethacin co-treated with bisphenol F] results in increased expression of SLC23A2 mRNA (PMID 28628672)
- [INS protein co-treated with Dexamethasone co-treated with 1-Methyl-3-isobutylxanthine co-treated with Indomethacin co-treated with bisphenol F] results in increased expression of SLC25A22 mRNA (PMID 28628672)
- [INS protein co-treated with Dexamethasone co-treated with 1-Methyl-3-isobutylxanthine co-treated with Indomethacin co-treated with bisphenol F] results in increased expression of SLC25A36 mRNA (PMID 28628672)
- [INS protein co-treated with Dexamethasone co-treated with 1-Methyl-3-isobutylxanthine co-treated with Indomethacin co-treated with bisphenol F] results in increased expression of SLC29A3 mRNA (PMID 28628672)
- [INS protein co-treated with Dexamethasone co-treated with 1-Methyl-3-isobutylxanthine co-treated with Indomethacin co-treated with bisphenol F] results in increased expression of SLC2A4RG mRNA (PMID 28628672)
- [INS protein co-treated with Dexamethasone co-treated with 1-Methyl-3-isobutylxanthine co-treated with Indomethacin co-treated with bisphenol F] results in increased expression of SLC35A2 mRNA (PMID 28628672)
- [INS protein co-treated with Dexamethasone co-treated with 1-Methyl-3-isobutylxanthine co-treated with Indomethacin co-treated with bisphenol F] results in increased expression of SLC35C1 mRNA (PMID 28628672)
- [INS protein co-treated with Dexamethasone co-treated with 1-Methyl-3-isobutylxanthine co-treated with Indomethacin co-treated with bisphenol F] results in increased expression of SLC38A2 mRNA (PMID 28628672)
- [INS protein co-treated with Dexamethasone co-treated with 1-Methyl-3-isobutylxanthine co-treated with Indomethacin co-treated with bisphenol F] results in increased expression of SLC39A11 mRNA (PMID 28628672)
- [INS protein co-treated with Dexamethasone co-treated with 1-Methyl-3-isobutylxanthine co-treated with Indomethacin co-treated with bisphenol F] results in increased expression of SLC41A3 mRNA (PMID 28628672)
- [INS protein co-treated with Dexamethasone co-treated with 1-Methyl-3-isobutylxanthine co-treated with Indomethacin co-treated with bisphenol F] results in increased expression of SLC43A2 mRNA (PMID 28628672)
- [INS protein co-treated with Dexamethasone co-treated with 1-Methyl-3-isobutylxanthine co-treated with Indomethacin co-treated with bisphenol F] results in increased expression of SLC46A3 mRNA (PMID 28628672)
- [INS protein co-treated with Dexamethasone co-treated with 1-Methyl-3-isobutylxanthine co-treated with Indomethacin co-treated with bisphenol F] results in increased expression of SLC68A1 mRNA (PMID 28628672)
- [INS protein co-treated with Dexamethasone co-treated with 1-Methyl-3-isobutylxanthine co-treated with Indomethacin co-treated with bisphenol F] results in increased expression of SLC7A8 mRNA (PMID 28628672)
- [INS protein co-treated with Dexamethasone co-treated with 1-Methyl-3-isobutylxanthine co-treated with Indomethacin co-treated with bisphenol F] results in increased expression of SMAD1 mRNA (PMID 28628672)
- [INS protein co-treated with Dexamethasone co-treated with 1-Methyl-3-isobutylxanthine co-treated with Indomethacin co-treated with bisphenol F] results in increased expression of SMARCA2 mRNA (PMID 28628672)
- [INS protein co-treated with Dexamethasone co-treated with 1-Methyl-3-isobutylxanthine co-treated with Indomethacin co-treated with bisphenol F] results in increased expression of SMARCD1 mRNA (PMID 28628672)
- [INS protein co-treated with Dexamethasone co-treated with 1-Methyl-3-isobutylxanthine co-treated with Indomethacin co-treated with bisphenol F] results in increased expression of SMCR8 mRNA (PMID 28628672)
- [INS protein co-treated with Dexamethasone co-treated with 1-Methyl-3-isobutylxanthine co-treated with Indomethacin co-treated with bisphenol F] results in increased expression of SMG5 mRNA (PMID 28628672)
- [INS protein co-treated with Dexamethasone co-treated with 1-Methyl-3-isobutylxanthine co-treated with Indomethacin co-treated with bisphenol F] results in increased expression of SMOC2 mRNA (PMID 28628672)
- [INS protein co-treated with Dexamethasone co-treated with 1-Methyl-3-isobutylxanthine co-treated with Indomethacin co-treated with bisphenol F] results in increased expression of SMPD1 mRNA (PMID 28628672)
- [INS protein co-treated with Dexamethasone co-treated with 1-Methyl-3-isobutylxanthine co-treated with Indomethacin co-treated with bisphenol F] results in increased expression of SNAI2 mRNA (PMID 28628672)
- [INS protein co-treated with Dexamethasone co-treated with 1-Methyl-3-isobutylxanthine co-treated with Indomethacin co-treated with bisphenol F] results in increased expression of SNRNP40 mRNA (PMID 28628672)
- [INS protein co-treated with Dexamethasone co-treated with 1-Methyl-3-isobutylxanthine co-treated with Indomethacin co-treated with bisphenol F] results in increased expression of SNRPB2 mRNA (PMID 28628672)
- [INS protein co-treated with Dexamethasone co-treated with 1-Methyl-3-isobutylxanthine co-treated with Indomethacin co-treated with bisphenol F] results in increased expression of SNRPD1 mRNA (PMID 28628672)
- [INS protein co-treated with Dexamethasone co-treated with 1-Methyl-3-isobutylxanthine co-treated with Indomethacin co-treated with bisphenol F] results in increased expression of SNRPE mRNA (PMID 28628672)
- [INS protein co-treated with Dexamethasone co-treated with 1-Methyl-3-isobutylxanthine co-treated with Indomethacin co-treated with bisphenol F] results in increased expression of SNRPF mRNA (PMID 28628672)
- [INS protein co-treated with Dexamethasone co-treated with 1-Methyl-3-isobutylxanthine co-treated with Indomethacin co-treated with bisphenol F] results in increased expression of SNRPN mRNA (PMID 28628672)
- [INS protein co-treated with Dexamethasone co-treated with 1-Methyl-3-isobutylxanthine co-treated with Indomethacin co-treated with bisphenol F] results in increased expression of SNX12 mRNA (PMID 28628672)
- [INS protein co-treated with Dexamethasone co-treated with 1-Methyl-3-isobutylxanthine co-treated with Indomethacin co-treated with bisphenol F] results in increased expression of SNX15 mRNA (PMID 28628672)
- [INS protein co-treated with Dexamethasone co-treated with 1-Methyl-3-isobutylxanthine co-treated with Indomethacin co-treated with bisphenol F] results in increased expression of SNX27 mRNA (PMID 28628672)
- [INS protein co-treated with Dexamethasone co-treated with 1-Methyl-3-isobutylxanthine co-treated with Indomethacin co-treated with bisphenol F] results in increased expression of SOX13 mRNA (PMID 28628672)
- [INS protein co-treated with Dexamethasone co-treated with 1-Methyl-3-isobutylxanthine co-treated with Indomethacin co-treated with bisphenol F] results in increased expression of SOX3 mRNA (PMID 28628672)
- [INS protein co-treated with Dexamethasone co-treated with 1-Methyl-3-isobutylxanthine co-treated with Indomethacin co-treated with bisphenol F] results in increased expression of SP100 mRNA (PMID 28628672)
- [INS protein co-treated with Dexamethasone co-treated with 1-Methyl-3-isobutylxanthine co-treated with Indomethacin co-treated with bisphenol F] results in increased expression of SPATA18 mRNA (PMID 28628672)
- [INS protein co-treated with Dexamethasone co-treated with 1-Methyl-3-isobutylxanthine co-treated with Indomethacin co-treated with bisphenol F] results in increased expression of SPATA2 mRNA (PMID 28628672)
- [INS protein co-treated with Dexamethasone co-treated with 1-Methyl-3-isobutylxanthine co-treated with Indomethacin co-treated with bisphenol F] results in increased expression of SPMIP6 mRNA (PMID 28628672)
- [INS protein co-treated with Dexamethasone co-treated with 1-Methyl-3-isobutylxanthine co-treated with Indomethacin co-treated with bisphenol F] results in increased expression of SPRY1 mRNA (PMID 28628672)
- [INS protein co-treated with Dexamethasone co-treated with 1-Methyl-3-isobutylxanthine co-treated with Indomethacin co-treated with bisphenol F] results in increased expression of SPTAN1 mRNA (PMID 28628672)
- [INS protein co-treated with Dexamethasone co-treated with 1-Methyl-3-isobutylxanthine co-treated with Indomethacin co-treated with bisphenol F] results in increased expression of SPTY2D1 mRNA (PMID 28628672)
- [INS protein co-treated with Dexamethasone co-treated with 1-Methyl-3-isobutylxanthine co-treated with Indomethacin co-treated with bisphenol F] results in increased expression of SRP72 mRNA (PMID 28628672)
- [INS protein co-treated with Dexamethasone co-treated with 1-Methyl-3-isobutylxanthine co-treated with Indomethacin co-treated with bisphenol F] results in increased expression of SRPRA mRNA (PMID 28628672)
- [INS protein co-treated with Dexamethasone co-treated with 1-Methyl-3-isobutylxanthine co-treated with Indomethacin co-treated with bisphenol F] results in increased expression of SRRM3 mRNA (PMID 28628672)
- [INS protein co-treated with Dexamethasone co-treated with 1-Methyl-3-isobutylxanthine co-treated with Indomethacin co-treated with bisphenol F] results in increased expression of SS18L2 mRNA (PMID 28628672)
- [INS protein co-treated with Dexamethasone co-treated with 1-Methyl-3-isobutylxanthine co-treated with Indomethacin co-treated with bisphenol F] results in increased expression of SSB mRNA (PMID 28628672)
- [INS protein co-treated with Dexamethasone co-treated with 1-Methyl-3-isobutylxanthine co-treated with Indomethacin co-treated with bisphenol F] results in increased expression of SSH3 mRNA (PMID 28628672)
- [INS protein co-treated with Dexamethasone co-treated with 1-Methyl-3-isobutylxanthine co-treated with Indomethacin co-treated with bisphenol F] results in increased expression of SSPN mRNA (PMID 28628672)
- [INS protein co-treated with Dexamethasone co-treated with 1-Methyl-3-isobutylxanthine co-treated with Indomethacin co-treated with bisphenol F] results in increased expression of SSU72 mRNA (PMID 28628672)
- [INS protein co-treated with Dexamethasone co-treated with 1-Methyl-3-isobutylxanthine co-treated with Indomethacin co-treated with bisphenol F] results in increased expression of ST6GALNAC6 mRNA (PMID 28628672)
- [INS protein co-treated with Dexamethasone co-treated with 1-Methyl-3-isobutylxanthine co-treated with Indomethacin co-treated with bisphenol F] results in increased expression of STARD7 mRNA (PMID 28628672)
- [INS protein co-treated with Dexamethasone co-treated with 1-Methyl-3-isobutylxanthine co-treated with Indomethacin co-treated with bisphenol F] results in increased expression of STAT3 mRNA (PMID 28628672)
- [INS protein co-treated with Dexamethasone co-treated with 1-Methyl-3-isobutylxanthine co-treated with Indomethacin co-treated with bisphenol F] results in increased expression of STAU1 mRNA (PMID 28628672)
- [INS protein co-treated with Dexamethasone co-treated with 1-Methyl-3-isobutylxanthine co-treated with Indomethacin co-treated with bisphenol F] results in increased expression of STEEP1 mRNA (PMID 28628672)
- [INS protein co-treated with Dexamethasone co-treated with 1-Methyl-3-isobutylxanthine co-treated with Indomethacin co-treated with bisphenol F] results in increased expression of STIM1 mRNA (PMID 28628672)
- [INS protein co-treated with Dexamethasone co-treated with 1-Methyl-3-isobutylxanthine co-treated with Indomethacin co-treated with bisphenol F] results in increased expression of STK17B mRNA (PMID 28628672)
- [INS protein co-treated with Dexamethasone co-treated with 1-Methyl-3-isobutylxanthine co-treated with Indomethacin co-treated with bisphenol F] results in increased expression of STN1 mRNA (PMID 28628672)
- [INS protein co-treated with Dexamethasone co-treated with 1-Methyl-3-isobutylxanthine co-treated with Indomethacin co-treated with bisphenol F] results in increased expression of STOML1 mRNA (PMID 28628672)
- [INS protein co-treated with Dexamethasone co-treated with 1-Methyl-3-isobutylxanthine co-treated with Indomethacin co-treated with bisphenol F] results in increased expression of STT3A mRNA (PMID 28628672)
- [INS protein co-treated with Dexamethasone co-treated with 1-Methyl-3-isobutylxanthine co-treated with Indomethacin co-treated with bisphenol F] results in increased expression of STYX mRNA (PMID 28628672)
- [INS protein co-treated with Dexamethasone co-treated with 1-Methyl-3-isobutylxanthine co-treated with Indomethacin co-treated with bisphenol F] results in increased expression of SULF2 mRNA (PMID 28628672)
- [INS protein co-treated with Dexamethasone co-treated with 1-Methyl-3-isobutylxanthine co-treated with Indomethacin co-treated with bisphenol F] results in increased expression of SUMF1 mRNA (PMID 28628672)
- [INS protein co-treated with Dexamethasone co-treated with 1-Methyl-3-isobutylxanthine co-treated with Indomethacin co-treated with bisphenol F] results in increased expression of SUMO2 mRNA (PMID 28628672)
- [INS protein co-treated with Dexamethasone co-treated with 1-Methyl-3-isobutylxanthine co-treated with Indomethacin co-treated with bisphenol F] results in increased expression of SURF4 mRNA (PMID 28628672)
- [INS protein co-treated with Dexamethasone co-treated with 1-Methyl-3-isobutylxanthine co-treated with Indomethacin co-treated with bisphenol F] results in increased expression of SUZ12 mRNA (PMID 28628672)
- [INS protein co-treated with Dexamethasone co-treated with 1-Methyl-3-isobutylxanthine co-treated with Indomethacin co-treated with bisphenol F] results in increased expression of SVBP mRNA (PMID 28628672)
- [INS protein co-treated with Dexamethasone co-treated with 1-Methyl-3-isobutylxanthine co-treated with Indomethacin co-treated with bisphenol F] results in increased expression of SYCP1 mRNA (PMID 28628672)
- [INS protein co-treated with Dexamethasone co-treated with 1-Methyl-3-isobutylxanthine co-treated with Indomethacin co-treated with bisphenol F] results in increased expression of SZRD1 mRNA (PMID 28628672)
- [INS protein co-treated with Dexamethasone co-treated with 1-Methyl-3-isobutylxanthine co-treated with Indomethacin co-treated with bisphenol F] results in increased expression of TACO1 mRNA (PMID 28628672)
- [INS protein co-treated with Dexamethasone co-treated with 1-Methyl-3-isobutylxanthine co-treated with Indomethacin co-treated with bisphenol F] results in increased expression of TAF12 mRNA (PMID 28628672)
- [INS protein co-treated with Dexamethasone co-treated with 1-Methyl-3-isobutylxanthine co-treated with Indomethacin co-treated with bisphenol F] results in increased expression of TAF13 mRNA (PMID 28628672)
- [INS protein co-treated with Dexamethasone co-treated with 1-Methyl-3-isobutylxanthine co-treated with Indomethacin co-treated with bisphenol F] results in increased expression of TAFA2 mRNA (PMID 28628672)
- [INS protein co-treated with Dexamethasone co-treated with 1-Methyl-3-isobutylxanthine co-treated with Indomethacin co-treated with bisphenol F] results in increased expression of TAOK2 mRNA (PMID 28628672)
- [INS protein co-treated with Dexamethasone co-treated with 1-Methyl-3-isobutylxanthine co-treated with Indomethacin co-treated with bisphenol F] results in increased expression of TATDN2 mRNA (PMID 28628672)
- [INS protein co-treated with Dexamethasone co-treated with 1-Methyl-3-isobutylxanthine co-treated with Indomethacin co-treated with bisphenol F] results in increased expression of TBC1D13 mRNA (PMID 28628672)
- [INS protein co-treated with Dexamethasone co-treated with 1-Methyl-3-isobutylxanthine co-treated with Indomethacin co-treated with bisphenol F] results in increased expression of TBC1D17 mRNA (PMID 28628672)
- [INS protein co-treated with Dexamethasone co-treated with 1-Methyl-3-isobutylxanthine co-treated with Indomethacin co-treated with bisphenol F] results in increased expression of TBC1D22B mRNA (PMID 28628672)
- [INS protein co-treated with Dexamethasone co-treated with 1-Methyl-3-isobutylxanthine co-treated with Indomethacin co-treated with bisphenol F] results in increased expression of TBC1D9 mRNA (PMID 28628672)
- [INS protein co-treated with Dexamethasone co-treated with 1-Methyl-3-isobutylxanthine co-treated with Indomethacin co-treated with bisphenol F] results in increased expression of TBCEL mRNA (PMID 28628672)
